INO80D (Homo sapiens): relations recorded in Comparative Toxicogenomics Database
Gene-to-gene relations here were derived automatically, often by joining two papers through a shared chemical. They need not mean that one gene acts on the other.

INO80D has its expression controlled by NOG [PMID 27188386].
INO80D is affected by Delta(9)-tetrahydrocannabinol [PMID 16597638]; FR900359 [PMID 37730182]; acrylamide [PMID 32763439]; aristolochic acid A [PMID 33212167]; benzo[a]pyrene diol epoxide I [PMID 20018196]; bisphenol A [PMID 33670352]; cadmium atom [PMID 35301059]; caffeine [PMID 35688186]; cisplatin [PMID 27392435, 27594783]; cyclosporin A [PMID 25562108]; dorsomorphin [PMID 27188386]; doxorubicin [PMID 29803840]; entinostat [PMID 27188386]; formaldehyde [PMID 20655997]; mercury dibromide [PMID 26272509, 27188386]; methyl methanesulfonate [PMID 23649840]; paracetamol [PMID 22230336]; perfluorooctane-1-sulfonic acid [PMID 27153767, 37528559]; phenylmercury acetate [PMID 26272509, 27188386]; rifampicin [PMID 24552687]; thimerosal [PMID 27188386]; torcetrapib [PMID 23228038]; trichostatin A [PMID 28542535]; urethane [PMID 28818685]; valproic acid [PMID 23179753, 24935251, 25979313, 27188386, 28001369, 29427782].
INO80D is affected by vorinostat [PMID 33770205].